Platinum compound
KEGG drug group DG01679

[Class]
- Antineoplastic

[Members]
- D00275  Cisplatin (JP18/USP/INN)  <JP/US>
- D01363  Carboplatin (JP18/USP/INN)  <JP/US>
- D01790  Oxaliplatin (JP18/USP/INN)  <JP/US>
- D05807  Satraplatin (USAN/INN)
- D01416  Nedaplatin (JAN/INN)  <JP>
- D06294  Miriplatin hydrate (JAN)  <JP>
- D03723  Dexormaplatin (USAN/INN)
- D04001  Enloplatin (USAN/INN)
- D04609  Iproplatin (USAN/INN)
- D05272  Ormaplatin (USAN/INN)
- D05911  Spiroplatin (USAN/INN)
- D06361  Zeniplatin (USAN/INN)
- D08968  Picoplatin (INN/USAN/BAN)
- D09816  Sevriplatin (JAN); Sebriplatin (INN)
- D12159  Imifoplatin (USAN/INN)

[Comment]
- ATC code: L01XA
